SynGO synapse annotation of Shank3
Organism: Rattus norvegicus
Type: Gene Ontology causal activity model
Rationale: This work was published in the same issue as Naisbitt et al., 1999, which reports the interaction of Shanks with GKAP/PSD95, known to interact with NMDA receptors. In this work, authors describe the interaction of Shank3 (also Shank1) with Homer, which in turns bind to mGluR1a/5, using Y2H, pull-down assays with GST proteins and coimmunoprecipitation assays from cortex and cerebellum extracts using an antibody against Shank3. Pull-down from heterologous cell expression and also cerebellar and cortex extracts also show that Shank3 can interact directly with mGluR1/5 (and also indirectly with Homer1). Altogether, these publications showing the interaction with PSD95/GKAP and Homer/mGluR1/5 point to Shanks being a postsynaptic scaffold protein, which also couples NMDAR and mGluR signaling.. Experimental description: From M&M: - A random primed cDNA library prepared from seizure-stimulated rat hippocampus and cortex was used for Y2H. - Sprague-Dawley rats were used for immunogold EM. - From Naisbitt et al., 1999: "Full-length Shank1 and Shank3 cDNAs were obtained by standard hybridization screening of ZAP II rat cortical and hippocampal cDNA libraries (Stratagene) using digoxigenin-labeled DNA probes from fragments initially isolated in the yeast two-hybrid screen."

Annotated activities:
1. structural constituent of postsynaptic density, enabled by Shank3 [PMID 10433269]
   occurs in: glutamatergic synapse (part of brain) [PMID 10433269]

Gene products: Shank3